Pathway: 3-phenylpropanoate degradation
Organism: Mycobacterium ulcerans (strain Agy99)

Class: Aromatic compound metabolism

Member: 2,3-dihydroxyphenylpropionate/2,3-dihydroxicinnamic acid 1,2-dioxygenase, gene mhpB (MUL_0347), UniProt A0PL52, EC 1.13.11.16
  3-(2,3-dihydroxyphenyl)propanoate + O2 = (2Z,4E)-2-hydroxy-6-oxonona-2,4-dienedioate + H(+) [RHEA:23840]
  (2E)-3-(2,3-dihydroxyphenyl)prop-2-enoate + O2 = (2Z,4E,7E)-2-hydroxy-6-oxonona-2,4,7-trienedioate + H(+) [RHEA:25054]
  Cofactors: Fe(2+)
  Function: Catalyzes the non-heme iron(II)-dependent oxidative cleavage of 2,3-dihydroxyphenylpropionic acid and 2,3-dihydroxicinnamic acid into 2-hydroxy-6-ketononadienedioate and 2-hydroxy-6-ketononatrienedioate, respectively.
  Evidence for the pathway: by sequence model
